(2E)-geranyl diphosphate = camphene + diphosphate
Rhea reaction RHEA:80391

Left side:
- (2E)-geranyl diphosphate [geranyl diphosphate(3−)]: CHEBI:58057; formula C10H17O7P2, charge -3; SMILES CC(C)=CCC/C(C)=C/COP(=O)([O-])OP(=O)([O-])[O-]
Right side:
- camphene: CHEBI:3830; formula C10H16, charge 0; SMILES C=C1C2CCC(C2)C1(C)C
- diphosphate [diphosphate(3−)]: CHEBI:33019; formula HO7P2, charge -3; SMILES O=P([O-])([O-])OP(=O)([O-])O
Reaction SMILES (left to right): CC(C)=CCC/C(C)=C/COP(=O)([O-])OP(=O)([O-])[O-]>>C=C1C2CCC(C2)C1(C)C.O=P([O-])([O-])OP(=O)([O-])O
Status: approved, chemically balanced.
General form of 2 reaction(s):
- (2E)-geranyl diphosphate = (1S,4R)-camphene + diphosphate (RHEA:25484)
- (2E)-geranyl diphosphate = (1R,4S)-camphene + diphosphate (RHEA:32567)

Enzymes curated in Swiss-Prot (2 proteins, 1 organisms):
- Cannabis sativa (Hemp) (Marijuana): TPS5FN, Myrcene synthase TPS5FN (A0A1V0QSG0; physiological direction left-to-right; experimental; PMID:28355238); TPS2FN, (+)-alpha-pinene synthase TPS2FN (A0A1V0QSH2; physiological direction left-to-right; experimental; PMID:28355238)

Literature: PMID:28355238
